Reactions recorded in HMDB (Homo sapiens)

13-chloro-5,14-dihydroxy-6-(4-hydroxy-3-methylbut-2-en-1-yl)-7,12-dimethyl-10-oxo-2,9-dioxatricyclo[9.4.0.0³,⁸]pentadeca-1(15),3(8),4,6,11,13-hexaene-15-carbaldehyde = 6-{[13-chloro-15-formyl-14-hydroxy-6-(4-hydroxy-3-methylbut-2-en-1-yl)-7,12-dimethyl-10-oxo-2,9-dioxatricyclo[9.4.0.0³,⁸]pentadeca-1(15),3(8),4,6,11,13-hexaen-5-yl]oxy}-3,4,5-trihydroxyoxane-2-carboxylic acid
13-chloro-5,14-dihydroxy-6-(4-hydroxy-3-methylbut-2-en-1-yl)-7,12-dimethyl-10-oxo-2,9-dioxatricyclo[9.4.0.0³,⁸]pentadeca-1(15),3(8),4,6,11,13-hexaene-15-carbaldehyde = 6-{[13-chloro-15-formyl-5-hydroxy-6-(4-hydroxy-3-methylbut-2-en-1-yl)-7,12-dimethyl-10-oxo-2,9-dioxatricyclo[9.4.0.0³,⁸]pentadeca-1(15),3(8),4,6,11,13-hexaen-14-yl]oxy}-3,4,5-trihydroxyoxane-2-carboxylic acid
13-chloro-5,14-dihydroxy-6-(4-hydroxy-3-methylbut-2-en-1-yl)-7,12-dimethyl-10-oxo-2,9-dioxatricyclo[9.4.0.0³,⁸]pentadeca-1(15),3(8),4,6,11,13-hexaene-15-carbaldehyde = [(4-{13-chloro-15-formyl-5,14-dihydroxy-7,12-dimethyl-10-oxo-2,9-dioxatricyclo[9.4.0.0³,⁸]pentadeca-1(15),3(8),4,6,11,13-hexaen-6-yl}-2-methylbut-2-en-1-yl)oxy]sulfonic acid
13-chloro-5,14-dihydroxy-6-[(2E)-4-hydroxy-3-methylbut-2-en-1-yl]-7,12-dimethyl-10-oxo-2,9-dioxatricyclo[9.4.0.0³,⁸]pentadeca-1(15),3(8),4,6,11,13-hexaene-15-carbaldehyde = 6-({13-chloro-15-formyl-14-hydroxy-6-[(2E)-4-hydroxy-3-methylbut-2-en-1-yl]-7,12-dimethyl-10-oxo-2,9-dioxatricyclo[9.4.0.0³,⁸]pentadeca-1(15),3(8),4,6,11,13-hexaen-5-yl}oxy)-3,4,5-trihydroxyoxane-2-carboxylic acid
13-chloro-5,14-dihydroxy-6-[(2E)-4-hydroxy-3-methylbut-2-en-1-yl]-7,12-dimethyl-10-oxo-2,9-dioxatricyclo[9.4.0.0³,⁸]pentadeca-1(15),3(8),4,6,11,13-hexaene-15-carbaldehyde = 6-({13-chloro-15-formyl-5-hydroxy-6-[(2E)-4-hydroxy-3-methylbut-2-en-1-yl]-7,12-dimethyl-10-oxo-2,9-dioxatricyclo[9.4.0.0³,⁸]pentadeca-1(15),3(8),4,6,11,13-hexaen-14-yl}oxy)-3,4,5-trihydroxyoxane-2-carboxylic acid
13-chloro-5,14-dihydroxy-6-[(2E)-4-hydroxy-3-methylbut-2-en-1-yl]-7,12-dimethyl-10-oxo-2,9-dioxatricyclo[9.4.0.0³,⁸]pentadeca-1(15),3(8),4,6,11,13-hexaene-15-carbaldehyde = {[(2E)-4-{13-chloro-15-formyl-5,14-dihydroxy-7,12-dimethyl-10-oxo-2,9-dioxatricyclo[9.4.0.0³,⁸]pentadeca-1(15),3(8),4,6,11,13-hexaen-6-yl}-2-methylbut-2-en-1-yl]oxy}sulfonic acid
13-chloro-6-[(3,3-dimethyloxiran-2-yl)methyl]-5,14-dihydroxy-7,12-dimethyl-10-oxo-2,9-dioxatricyclo[9.4.0.0³,⁸]pentadeca-1(15),3(8),4,6,11,13-hexaene-15-carbaldehyde = 6-({13-chloro-6-[(3,3-dimethyloxiran-2-yl)methyl]-15-formyl-14-hydroxy-7,12-dimethyl-10-oxo-2,9-dioxatricyclo[9.4.0.0³,⁸]pentadeca-1(15),3(8),4,6,11,13-hexaen-5-yl}oxy)-3,4,5-trihydroxyoxane-2-carboxylic acid
13-chloro-6-[(3,3-dimethyloxiran-2-yl)methyl]-5,14-dihydroxy-7,12-dimethyl-10-oxo-2,9-dioxatricyclo[9.4.0.0³,⁸]pentadeca-1(15),3(8),4,6,11,13-hexaene-15-carbaldehyde = 6-({13-chloro-6-[(3,3-dimethyloxiran-2-yl)methyl]-15-formyl-5-hydroxy-7,12-dimethyl-10-oxo-2,9-dioxatricyclo[9.4.0.0³,⁸]pentadeca-1(15),3(8),4,6,11,13-hexaen-14-yl}oxy)-3,4,5-trihydroxyoxane-2-carboxylic acid
13-chloro-5,14-dihydroxy-7,12-dimethyl-6-(3-methylbut-2-en-1-yl)-10-oxo-2,9-dioxatricyclo[9.4.0.0³,⁸]pentadeca-1(11),3(8),4,6,12,14-hexaene-15-carboxylic acid = 2-({[13-chloro-5,14-dihydroxy-7,12-dimethyl-6-(3-methylbut-2-en-1-yl)-10-oxo-2,9-dioxatricyclo[9.4.0.0³,⁸]pentadeca-1(11),3(8),4,6,12,14-hexaen-15-yl](hydroxy)methylidene}amino)acetic acid
13-chloro-5,14-dihydroxy-7,12-dimethyl-6-(3-methylbut-2-en-1-yl)-10-oxo-2,9-dioxatricyclo[9.4.0.0³,⁸]pentadeca-1(11),3(8),4,6,12,14-hexaene-15-carboxylic acid = 5-[(6-carboxy-3,4,5-trihydroxyoxan-2-yl)oxy]-13-chloro-14-hydroxy-7,12-dimethyl-6-(3-methylbut-2-en-1-yl)-10-oxo-2,9-dioxatricyclo[9.4.0.0³,⁸]pentadeca-1(11),3(8),4,6,12,14-hexaene-15-carboxylic acid
13-chloro-5,14-dihydroxy-7,12-dimethyl-6-(3-methylbut-2-en-1-yl)-10-oxo-2,9-dioxatricyclo[9.4.0.0³,⁸]pentadeca-1(11),3(8),4,6,12,14-hexaene-15-carboxylic acid = 14-[(6-carboxy-3,4,5-trihydroxyoxan-2-yl)oxy]-13-chloro-5-hydroxy-7,12-dimethyl-6-(3-methylbut-2-en-1-yl)-10-oxo-2,9-dioxatricyclo[9.4.0.0³,⁸]pentadeca-1(15),3(8),4,6,11,13-hexaene-15-carboxylic acid
13-chloro-5,14-dihydroxy-7,12-dimethyl-6-(3-methylbut-2-en-1-yl)-10-oxo-2,9-dioxatricyclo[9.4.0.0³,⁸]pentadeca-1(11),3(8),4,6,12,14-hexaene-15-carboxylic acid = 6-[13-chloro-5,14-dihydroxy-7,12-dimethyl-6-(3-methylbut-2-en-1-yl)-10-oxo-2,9-dioxatricyclo[9.4.0.0³,⁸]pentadeca-1(11),3(8),4,6,12,14-hexaene-15-carbonyloxy]-3,4,5-trihydroxyoxane-2-carboxylic acid
13-chloro-5,14-dihydroxy-7,12-dimethyl-6-(3-methylbut-2-en-1-yl)-2,9-dioxatricyclo[9.4.0.0³,⁸]pentadeca-1(15),3(8),4,6,11,13-hexaen-10-one = 6-{[13-chloro-14-hydroxy-7,12-dimethyl-6-(3-methylbut-2-en-1-yl)-10-oxo-2,9-dioxatricyclo[9.4.0.0³,⁸]pentadeca-1(15),3(8),4,6,11,13-hexaen-5-yl]oxy}-3,4,5-trihydroxyoxane-2-carboxylic acid
13-chloro-5,14-dihydroxy-7,12-dimethyl-6-(3-methylbut-2-en-1-yl)-2,9-dioxatricyclo[9.4.0.0³,⁸]pentadeca-1(15),3(8),4,6,11,13-hexaen-10-one = 6-{[13-chloro-5-hydroxy-7,12-dimethyl-6-(3-methylbut-2-en-1-yl)-10-oxo-2,9-dioxatricyclo[9.4.0.0³,⁸]pentadeca-1(15),3(8),4,6,11,13-hexaen-14-yl]oxy}-3,4,5-trihydroxyoxane-2-carboxylic acid
13-chloro-5,14-dihydroxy-12-(hydroxymethyl)-7-methyl-6-(3-methylbut-2-en-1-yl)-10-oxo-2,9-dioxatricyclo[9.4.0.0³,⁸]pentadeca-1(11),3(8),4,6,12,14-hexaene-15-carboxylic acid = 2-({[13-chloro-5,14-dihydroxy-12-(hydroxymethyl)-7-methyl-6-(3-methylbut-2-en-1-yl)-10-oxo-2,9-dioxatricyclo[9.4.0.0³,⁸]pentadeca-1(11),3(8),4,6,12,14-hexaen-15-yl](hydroxy)methylidene}amino)acetic acid
13-chloro-5,14-dihydroxy-12-(hydroxymethyl)-7-methyl-6-(3-methylbut-2-en-1-yl)-10-oxo-2,9-dioxatricyclo[9.4.0.0³,⁸]pentadeca-1(11),3(8),4,6,12,14-hexaene-15-carboxylic acid = 5-[(6-carboxy-3,4,5-trihydroxyoxan-2-yl)oxy]-13-chloro-14-hydroxy-12-(hydroxymethyl)-7-methyl-6-(3-methylbut-2-en-1-yl)-10-oxo-2,9-dioxatricyclo[9.4.0.0³,⁸]pentadeca-1(11),3(8),4,6,12,14-hexaene-15-carboxylic acid
13-chloro-5,14-dihydroxy-12-(hydroxymethyl)-7-methyl-6-(3-methylbut-2-en-1-yl)-10-oxo-2,9-dioxatricyclo[9.4.0.0³,⁸]pentadeca-1(11),3(8),4,6,12,14-hexaene-15-carboxylic acid = 14-[(6-carboxy-3,4,5-trihydroxyoxan-2-yl)oxy]-13-chloro-5-hydroxy-12-(hydroxymethyl)-7-methyl-6-(3-methylbut-2-en-1-yl)-10-oxo-2,9-dioxatricyclo[9.4.0.0³,⁸]pentadeca-1(15),3(8),4,6,11,13-hexaene-15-carboxylic acid
13-chloro-5,14-dihydroxy-12-(hydroxymethyl)-7-methyl-6-(3-methylbut-2-en-1-yl)-10-oxo-2,9-dioxatricyclo[9.4.0.0³,⁸]pentadeca-1(11),3(8),4,6,12,14-hexaene-15-carboxylic acid = 6-[13-chloro-5,14-dihydroxy-12-(hydroxymethyl)-7-methyl-6-(3-methylbut-2-en-1-yl)-10-oxo-2,9-dioxatricyclo[9.4.0.0³,⁸]pentadeca-1(11),3(8),4,6,12,14-hexaene-15-carbonyloxy]-3,4,5-trihydroxyoxane-2-carboxylic acid
13-chloro-5,14-dihydroxy-12-(hydroxymethyl)-7-methyl-6-(3-methylbut-2-en-1-yl)-10-oxo-2,9-dioxatricyclo[9.4.0.0³,⁸]pentadeca-1(11),3(8),4,6,12,14-hexaene-15-carboxylic acid = 13-chloro-5,14-dihydroxy-7-methyl-6-(3-methylbut-2-en-1-yl)-10-oxo-12-[(sulfooxy)methyl]-2,9-dioxatricyclo[9.4.0.0³,⁸]pentadeca-1(11),3(8),4,6,12,14-hexaene-15-carboxylic acid
13-chloro-5,14-dihydroxy-12-(hydroxymethyl)-7-methyl-6-(3-methylbut-2-en-1-yl)-2,9-dioxatricyclo[9.4.0.0³,⁸]pentadeca-1(15),3(8),4,6,11,13-hexaen-10-one = 6-{[13-chloro-14-hydroxy-12-(hydroxymethyl)-7-methyl-6-(3-methylbut-2-en-1-yl)-10-oxo-2,9-dioxatricyclo[9.4.0.0³,⁸]pentadeca-1(15),3(8),4,6,11,13-hexaen-5-yl]oxy}-3,4,5-trihydroxyoxane-2-carboxylic acid
13-chloro-5,14-dihydroxy-12-(hydroxymethyl)-7-methyl-6-(3-methylbut-2-en-1-yl)-2,9-dioxatricyclo[9.4.0.0³,⁸]pentadeca-1(15),3(8),4,6,11,13-hexaen-10-one = 6-{[13-chloro-5-hydroxy-12-(hydroxymethyl)-7-methyl-6-(3-methylbut-2-en-1-yl)-10-oxo-2,9-dioxatricyclo[9.4.0.0³,⁸]pentadeca-1(15),3(8),4,6,11,13-hexaen-14-yl]oxy}-3,4,5-trihydroxyoxane-2-carboxylic acid
13-chloro-5,14-dihydroxy-12-(hydroxymethyl)-7-methyl-6-(3-methylbut-2-en-1-yl)-2,9-dioxatricyclo[9.4.0.0³,⁸]pentadeca-1(15),3(8),4,6,11,13-hexaen-10-one = {[13-chloro-5,14-dihydroxy-7-methyl-6-(3-methylbut-2-en-1-yl)-10-oxo-2,9-dioxatricyclo[9.4.0.0³,⁸]pentadeca-1(15),3(8),4,6,11,13-hexaen-12-yl]methoxy}sulfonic acid
13-chloro-5,14-dihydroxy-7-(hydroxymethyl)-12-methyl-6-(3-methylbut-2-en-1-yl)-10-oxo-2,9-dioxatricyclo[9.4.0.0³,⁸]pentadeca-1(11),3(8),4,6,12,14-hexaene-15-carboxylic acid = 2-({[13-chloro-5,14-dihydroxy-7-(hydroxymethyl)-12-methyl-6-(3-methylbut-2-en-1-yl)-10-oxo-2,9-dioxatricyclo[9.4.0.0³,⁸]pentadeca-1(11),3(8),4,6,12,14-hexaen-15-yl](hydroxy)methylidene}amino)acetic acid
13-chloro-5,14-dihydroxy-7-(hydroxymethyl)-12-methyl-6-(3-methylbut-2-en-1-yl)-10-oxo-2,9-dioxatricyclo[9.4.0.0³,⁸]pentadeca-1(11),3(8),4,6,12,14-hexaene-15-carboxylic acid = 5-[(6-carboxy-3,4,5-trihydroxyoxan-2-yl)oxy]-13-chloro-14-hydroxy-7-(hydroxymethyl)-12-methyl-6-(3-methylbut-2-en-1-yl)-10-oxo-2,9-dioxatricyclo[9.4.0.0³,⁸]pentadeca-1(11),3(8),4,6,12,14-hexaene-15-carboxylic acid
13-chloro-5,14-dihydroxy-7-(hydroxymethyl)-12-methyl-6-(3-methylbut-2-en-1-yl)-10-oxo-2,9-dioxatricyclo[9.4.0.0³,⁸]pentadeca-1(11),3(8),4,6,12,14-hexaene-15-carboxylic acid = 14-[(6-carboxy-3,4,5-trihydroxyoxan-2-yl)oxy]-13-chloro-5-hydroxy-7-(hydroxymethyl)-12-methyl-6-(3-methylbut-2-en-1-yl)-10-oxo-2,9-dioxatricyclo[9.4.0.0³,⁸]pentadeca-1(15),3(8),4,6,11,13-hexaene-15-carboxylic acid
13-chloro-5,14-dihydroxy-7-(hydroxymethyl)-12-methyl-6-(3-methylbut-2-en-1-yl)-10-oxo-2,9-dioxatricyclo[9.4.0.0³,⁸]pentadeca-1(11),3(8),4,6,12,14-hexaene-15-carboxylic acid = 6-[13-chloro-5,14-dihydroxy-7-(hydroxymethyl)-12-methyl-6-(3-methylbut-2-en-1-yl)-10-oxo-2,9-dioxatricyclo[9.4.0.0³,⁸]pentadeca-1(11),3(8),4,6,12,14-hexaene-15-carbonyloxy]-3,4,5-trihydroxyoxane-2-carboxylic acid
13-chloro-5,14-dihydroxy-7-(hydroxymethyl)-12-methyl-6-(3-methylbut-2-en-1-yl)-10-oxo-2,9-dioxatricyclo[9.4.0.0³,⁸]pentadeca-1(11),3(8),4,6,12,14-hexaene-15-carboxylic acid = 13-chloro-5,14-dihydroxy-12-methyl-6-(3-methylbut-2-en-1-yl)-10-oxo-7-[(sulfooxy)methyl]-2,9-dioxatricyclo[9.4.0.0³,⁸]pentadeca-1(11),3(8),4,6,12,14-hexaene-15-carboxylic acid
13-chloro-5,14-dihydroxy-7-(hydroxymethyl)-12-methyl-6-(3-methylbut-2-en-1-yl)-2,9-dioxatricyclo[9.4.0.0³,⁸]pentadeca-1(15),3(8),4,6,11,13-hexaen-10-one = 6-{[13-chloro-14-hydroxy-7-(hydroxymethyl)-12-methyl-6-(3-methylbut-2-en-1-yl)-10-oxo-2,9-dioxatricyclo[9.4.0.0³,⁸]pentadeca-1(15),3(8),4,6,11,13-hexaen-5-yl]oxy}-3,4,5-trihydroxyoxane-2-carboxylic acid
13-chloro-5,14-dihydroxy-7-(hydroxymethyl)-12-methyl-6-(3-methylbut-2-en-1-yl)-2,9-dioxatricyclo[9.4.0.0³,⁸]pentadeca-1(15),3(8),4,6,11,13-hexaen-10-one = 6-{[13-chloro-5-hydroxy-7-(hydroxymethyl)-12-methyl-6-(3-methylbut-2-en-1-yl)-10-oxo-2,9-dioxatricyclo[9.4.0.0³,⁸]pentadeca-1(15),3(8),4,6,11,13-hexaen-14-yl]oxy}-3,4,5-trihydroxyoxane-2-carboxylic acid
13-chloro-5,14-dihydroxy-7-(hydroxymethyl)-12-methyl-6-(3-methylbut-2-en-1-yl)-2,9-dioxatricyclo[9.4.0.0³,⁸]pentadeca-1(15),3(8),4,6,11,13-hexaen-10-one = {[13-chloro-5,14-dihydroxy-12-methyl-6-(3-methylbut-2-en-1-yl)-10-oxo-2,9-dioxatricyclo[9.4.0.0³,⁸]pentadeca-1(15),3(8),4,6,11,13-hexaen-7-yl]methoxy}sulfonic acid
13-chloro-5,14-dihydroxy-6-(4-hydroxy-3-methylbut-2-en-1-yl)-7,12-dimethyl-10-oxo-2,9-dioxatricyclo[9.4.0.0³,⁸]pentadeca-1(11),3(8),4,6,12,14-hexaene-15-carboxylic acid = 2-({[13-chloro-5,14-dihydroxy-6-(4-hydroxy-3-methylbut-2-en-1-yl)-7,12-dimethyl-10-oxo-2,9-dioxatricyclo[9.4.0.0³,⁸]pentadeca-1(11),3(8),4,6,12,14-hexaen-15-yl](hydroxy)methylidene}amino)acetic acid
13-chloro-5,14-dihydroxy-6-(4-hydroxy-3-methylbut-2-en-1-yl)-7,12-dimethyl-10-oxo-2,9-dioxatricyclo[9.4.0.0³,⁸]pentadeca-1(11),3(8),4,6,12,14-hexaene-15-carboxylic acid = 5-[(6-carboxy-3,4,5-trihydroxyoxan-2-yl)oxy]-13-chloro-14-hydroxy-6-(4-hydroxy-3-methylbut-2-en-1-yl)-7,12-dimethyl-10-oxo-2,9-dioxatricyclo[9.4.0.0³,⁸]pentadeca-1(11),3(8),4,6,12,14-hexaene-15-carboxylic acid
13-chloro-5,14-dihydroxy-6-(4-hydroxy-3-methylbut-2-en-1-yl)-7,12-dimethyl-10-oxo-2,9-dioxatricyclo[9.4.0.0³,⁸]pentadeca-1(11),3(8),4,6,12,14-hexaene-15-carboxylic acid = 14-[(6-carboxy-3,4,5-trihydroxyoxan-2-yl)oxy]-13-chloro-5-hydroxy-6-(4-hydroxy-3-methylbut-2-en-1-yl)-7,12-dimethyl-10-oxo-2,9-dioxatricyclo[9.4.0.0³,⁸]pentadeca-1(15),3(8),4,6,11,13-hexaene-15-carboxylic acid
13-chloro-5,14-dihydroxy-6-(4-hydroxy-3-methylbut-2-en-1-yl)-7,12-dimethyl-10-oxo-2,9-dioxatricyclo[9.4.0.0³,⁸]pentadeca-1(11),3(8),4,6,12,14-hexaene-15-carboxylic acid = 6-[13-chloro-5,14-dihydroxy-6-(4-hydroxy-3-methylbut-2-en-1-yl)-7,12-dimethyl-10-oxo-2,9-dioxatricyclo[9.4.0.0³,⁸]pentadeca-1(11),3(8),4,6,12,14-hexaene-15-carbonyloxy]-3,4,5-trihydroxyoxane-2-carboxylic acid
13-chloro-5,14-dihydroxy-6-(4-hydroxy-3-methylbut-2-en-1-yl)-7,12-dimethyl-10-oxo-2,9-dioxatricyclo[9.4.0.0³,⁸]pentadeca-1(11),3(8),4,6,12,14-hexaene-15-carboxylic acid = 13-chloro-5,14-dihydroxy-7,12-dimethyl-6-[3-methyl-4-(sulfooxy)but-2-en-1-yl]-10-oxo-2,9-dioxatricyclo[9.4.0.0³,⁸]pentadeca-1(11),3(8),4,6,12,14-hexaene-15-carboxylic acid
13-chloro-5,14-dihydroxy-6-(4-hydroxy-3-methylbut-2-en-1-yl)-7,12-dimethyl-2,9-dioxatricyclo[9.4.0.0³,⁸]pentadeca-1(15),3(8),4,6,11,13-hexaen-10-one = 6-{[13-chloro-14-hydroxy-6-(4-hydroxy-3-methylbut-2-en-1-yl)-7,12-dimethyl-10-oxo-2,9-dioxatricyclo[9.4.0.0³,⁸]pentadeca-1(15),3(8),4,6,11,13-hexaen-5-yl]oxy}-3,4,5-trihydroxyoxane-2-carboxylic acid
13-chloro-5,14-dihydroxy-6-(4-hydroxy-3-methylbut-2-en-1-yl)-7,12-dimethyl-2,9-dioxatricyclo[9.4.0.0³,⁸]pentadeca-1(15),3(8),4,6,11,13-hexaen-10-one = 6-{[13-chloro-5-hydroxy-6-(4-hydroxy-3-methylbut-2-en-1-yl)-7,12-dimethyl-10-oxo-2,9-dioxatricyclo[9.4.0.0³,⁸]pentadeca-1(15),3(8),4,6,11,13-hexaen-14-yl]oxy}-3,4,5-trihydroxyoxane-2-carboxylic acid
13-chloro-5,14-dihydroxy-6-(4-hydroxy-3-methylbut-2-en-1-yl)-7,12-dimethyl-2,9-dioxatricyclo[9.4.0.0³,⁸]pentadeca-1(15),3(8),4,6,11,13-hexaen-10-one = [(4-{13-chloro-5,14-dihydroxy-7,12-dimethyl-10-oxo-2,9-dioxatricyclo[9.4.0.0³,⁸]pentadeca-1(15),3(8),4,6,11,13-hexaen-6-yl}-2-methylbut-2-en-1-yl)oxy]sulfonic acid
13-chloro-5,14-dihydroxy-6-[(2E)-4-hydroxy-3-methylbut-2-en-1-yl]-7,12-dimethyl-10-oxo-2,9-dioxatricyclo[9.4.0.0³,⁸]pentadeca-1(11),3(8),4,6,12,14-hexaene-15-carboxylic acid = 2-[({13-chloro-5,14-dihydroxy-6-[(2E)-4-hydroxy-3-methylbut-2-en-1-yl]-7,12-dimethyl-10-oxo-2,9-dioxatricyclo[9.4.0.0³,⁸]pentadeca-1(11),3(8),4,6,12,14-hexaen-15-yl}(hydroxy)methylidene)amino]acetic acid
13-chloro-5,14-dihydroxy-6-[(2E)-4-hydroxy-3-methylbut-2-en-1-yl]-7,12-dimethyl-10-oxo-2,9-dioxatricyclo[9.4.0.0³,⁸]pentadeca-1(11),3(8),4,6,12,14-hexaene-15-carboxylic acid = 5-[(6-carboxy-3,4,5-trihydroxyoxan-2-yl)oxy]-13-chloro-14-hydroxy-6-[(2E)-4-hydroxy-3-methylbut-2-en-1-yl]-7,12-dimethyl-10-oxo-2,9-dioxatricyclo[9.4.0.0³,⁸]pentadeca-1(11),3(8),4,6,12,14-hexaene-15-carboxylic acid
13-chloro-5,14-dihydroxy-6-[(2E)-4-hydroxy-3-methylbut-2-en-1-yl]-7,12-dimethyl-10-oxo-2,9-dioxatricyclo[9.4.0.0³,⁸]pentadeca-1(11),3(8),4,6,12,14-hexaene-15-carboxylic acid = 14-[(6-carboxy-3,4,5-trihydroxyoxan-2-yl)oxy]-13-chloro-5-hydroxy-6-[(2E)-4-hydroxy-3-methylbut-2-en-1-yl]-7,12-dimethyl-10-oxo-2,9-dioxatricyclo[9.4.0.0³,⁸]pentadeca-1(15),3(8),4,6,11,13-hexaene-15-carboxylic acid
13-chloro-5,14-dihydroxy-6-[(2E)-4-hydroxy-3-methylbut-2-en-1-yl]-7,12-dimethyl-10-oxo-2,9-dioxatricyclo[9.4.0.0³,⁸]pentadeca-1(11),3(8),4,6,12,14-hexaene-15-carboxylic acid = 6-{13-chloro-5,14-dihydroxy-6-[(2E)-4-hydroxy-3-methylbut-2-en-1-yl]-7,12-dimethyl-10-oxo-2,9-dioxatricyclo[9.4.0.0³,⁸]pentadeca-1(11),3(8),4,6,12,14-hexaene-15-carbonyloxy}-3,4,5-trihydroxyoxane-2-carboxylic acid
13-chloro-5,14-dihydroxy-6-[(2E)-4-hydroxy-3-methylbut-2-en-1-yl]-7,12-dimethyl-10-oxo-2,9-dioxatricyclo[9.4.0.0³,⁸]pentadeca-1(11),3(8),4,6,12,14-hexaene-15-carboxylic acid = 13-chloro-5,14-dihydroxy-7,12-dimethyl-6-[(2E)-3-methyl-4-(sulfooxy)but-2-en-1-yl]-10-oxo-2,9-dioxatricyclo[9.4.0.0³,⁸]pentadeca-1(11),3(8),4,6,12,14-hexaene-15-carboxylic acid
13-chloro-5,14-dihydroxy-6-[(2E)-4-hydroxy-3-methylbut-2-en-1-yl]-7,12-dimethyl-2,9-dioxatricyclo[9.4.0.0³,⁸]pentadeca-1(15),3(8),4,6,11,13-hexaen-10-one = 6-({13-chloro-14-hydroxy-6-[(2E)-4-hydroxy-3-methylbut-2-en-1-yl]-7,12-dimethyl-10-oxo-2,9-dioxatricyclo[9.4.0.0³,⁸]pentadeca-1(15),3(8),4,6,11,13-hexaen-5-yl}oxy)-3,4,5-trihydroxyoxane-2-carboxylic acid
13-chloro-5,14-dihydroxy-6-[(2E)-4-hydroxy-3-methylbut-2-en-1-yl]-7,12-dimethyl-2,9-dioxatricyclo[9.4.0.0³,⁸]pentadeca-1(15),3(8),4,6,11,13-hexaen-10-one = 6-({13-chloro-5-hydroxy-6-[(2E)-4-hydroxy-3-methylbut-2-en-1-yl]-7,12-dimethyl-10-oxo-2,9-dioxatricyclo[9.4.0.0³,⁸]pentadeca-1(15),3(8),4,6,11,13-hexaen-14-yl}oxy)-3,4,5-trihydroxyoxane-2-carboxylic acid
13-chloro-5,14-dihydroxy-6-[(2E)-4-hydroxy-3-methylbut-2-en-1-yl]-7,12-dimethyl-2,9-dioxatricyclo[9.4.0.0³,⁸]pentadeca-1(15),3(8),4,6,11,13-hexaen-10-one = {[(2E)-4-{13-chloro-5,14-dihydroxy-7,12-dimethyl-10-oxo-2,9-dioxatricyclo[9.4.0.0³,⁸]pentadeca-1(15),3(8),4,6,11,13-hexaen-6-yl}-2-methylbut-2-en-1-yl]oxy}sulfonic acid
13-chloro-6-[(3,3-dimethyloxiran-2-yl)methyl]-5,14-dihydroxy-7,12-dimethyl-10-oxo-2,9-dioxatricyclo[9.4.0.0³,⁸]pentadeca-1(11),3(8),4,6,12,14-hexaene-15-carboxylic acid = 2-[({13-chloro-6-[(3,3-dimethyloxiran-2-yl)methyl]-5,14-dihydroxy-7,12-dimethyl-10-oxo-2,9-dioxatricyclo[9.4.0.0³,⁸]pentadeca-1(11),3(8),4,6,12,14-hexaen-15-yl}(hydroxy)methylidene)amino]acetic acid
13-chloro-6-[(3,3-dimethyloxiran-2-yl)methyl]-5,14-dihydroxy-7,12-dimethyl-10-oxo-2,9-dioxatricyclo[9.4.0.0³,⁸]pentadeca-1(11),3(8),4,6,12,14-hexaene-15-carboxylic acid = 5-[(6-carboxy-3,4,5-trihydroxyoxan-2-yl)oxy]-13-chloro-6-[(3,3-dimethyloxiran-2-yl)methyl]-14-hydroxy-7,12-dimethyl-10-oxo-2,9-dioxatricyclo[9.4.0.0³,⁸]pentadeca-1(11),3(8),4,6,12,14-hexaene-15-carboxylic acid
13-chloro-6-[(3,3-dimethyloxiran-2-yl)methyl]-5,14-dihydroxy-7,12-dimethyl-10-oxo-2,9-dioxatricyclo[9.4.0.0³,⁸]pentadeca-1(11),3(8),4,6,12,14-hexaene-15-carboxylic acid = 14-[(6-carboxy-3,4,5-trihydroxyoxan-2-yl)oxy]-13-chloro-6-[(3,3-dimethyloxiran-2-yl)methyl]-5-hydroxy-7,12-dimethyl-10-oxo-2,9-dioxatricyclo[9.4.0.0³,⁸]pentadeca-1(15),3(8),4,6,11,13-hexaene-15-carboxylic acid
13-chloro-6-[(3,3-dimethyloxiran-2-yl)methyl]-5,14-dihydroxy-7,12-dimethyl-10-oxo-2,9-dioxatricyclo[9.4.0.0³,⁸]pentadeca-1(11),3(8),4,6,12,14-hexaene-15-carboxylic acid = 6-{13-chloro-6-[(3,3-dimethyloxiran-2-yl)methyl]-5,14-dihydroxy-7,12-dimethyl-10-oxo-2,9-dioxatricyclo[9.4.0.0³,⁸]pentadeca-1(11),3(8),4,6,12,14-hexaene-15-carbonyloxy}-3,4,5-trihydroxyoxane-2-carboxylic acid
13-chloro-6-[(3,3-dimethyloxiran-2-yl)methyl]-5,14-dihydroxy-7,12-dimethyl-2,9-dioxatricyclo[9.4.0.0³,⁸]pentadeca-1(15),3(8),4,6,11,13-hexaen-10-one = 6-({13-chloro-6-[(3,3-dimethyloxiran-2-yl)methyl]-14-hydroxy-7,12-dimethyl-10-oxo-2,9-dioxatricyclo[9.4.0.0³,⁸]pentadeca-1(15),3(8),4,6,11,13-hexaen-5-yl}oxy)-3,4,5-trihydroxyoxane-2-carboxylic acid
13-chloro-6-[(3,3-dimethyloxiran-2-yl)methyl]-5,14-dihydroxy-7,12-dimethyl-2,9-dioxatricyclo[9.4.0.0³,⁸]pentadeca-1(15),3(8),4,6,11,13-hexaen-10-one = 6-({13-chloro-6-[(3,3-dimethyloxiran-2-yl)methyl]-5-hydroxy-7,12-dimethyl-10-oxo-2,9-dioxatricyclo[9.4.0.0³,⁸]pentadeca-1(15),3(8),4,6,11,13-hexaen-14-yl}oxy)-3,4,5-trihydroxyoxane-2-carboxylic acid
5,14-dihydroxy-15-(hydroxymethyl)-7,12-dimethyl-6-(3-methylbut-2-en-1-yl)-2,9-dioxatricyclo[9.4.0.0³,⁸]pentadeca-1(11),3(8),4,6,12,14-hexaen-10-one = 3,4,5-trihydroxy-6-{[14-hydroxy-15-(hydroxymethyl)-7,12-dimethyl-6-(3-methylbut-2-en-1-yl)-10-oxo-2,9-dioxatricyclo[9.4.0.0³,⁸]pentadeca-1(11),3(8),4,6,12,14-hexaen-5-yl]oxy}oxane-2-carboxylic acid
5,14-dihydroxy-15-(hydroxymethyl)-7,12-dimethyl-6-(3-methylbut-2-en-1-yl)-2,9-dioxatricyclo[9.4.0.0³,⁸]pentadeca-1(11),3(8),4,6,12,14-hexaen-10-one = 3,4,5-trihydroxy-6-{[5-hydroxy-15-(hydroxymethyl)-7,12-dimethyl-6-(3-methylbut-2-en-1-yl)-10-oxo-2,9-dioxatricyclo[9.4.0.0³,⁸]pentadeca-1(11),3(8),4,6,12,14-hexaen-14-yl]oxy}oxane-2-carboxylic acid
5,14-dihydroxy-15-(hydroxymethyl)-7,12-dimethyl-6-(3-methylbut-2-en-1-yl)-2,9-dioxatricyclo[9.4.0.0³,⁸]pentadeca-1(11),3(8),4,6,12,14-hexaen-10-one = {[5,14-dihydroxy-7,12-dimethyl-6-(3-methylbut-2-en-1-yl)-10-oxo-2,9-dioxatricyclo[9.4.0.0³,⁸]pentadeca-1(11),3(8),4,6,12,14-hexaen-15-yl]methoxy}sulfonic acid
5,14-dihydroxy-7,12-dimethyl-6-(3-methylbut-2-en-1-yl)-10-oxo-2,9-dioxatricyclo[9.4.0.0³,⁸]pentadeca-1(11),3(8),4,6,12,14-hexaene-15-carboxylic acid = 2-({[5,14-dihydroxy-7,12-dimethyl-6-(3-methylbut-2-en-1-yl)-10-oxo-2,9-dioxatricyclo[9.4.0.0³,⁸]pentadeca-1(11),3(8),4,6,12,14-hexaen-15-yl](hydroxy)methylidene}amino)acetic acid
5,14-dihydroxy-7,12-dimethyl-6-(3-methylbut-2-en-1-yl)-10-oxo-2,9-dioxatricyclo[9.4.0.0³,⁸]pentadeca-1(11),3(8),4,6,12,14-hexaene-15-carboxylic acid = 5-[(6-carboxy-3,4,5-trihydroxyoxan-2-yl)oxy]-14-hydroxy-7,12-dimethyl-6-(3-methylbut-2-en-1-yl)-10-oxo-2,9-dioxatricyclo[9.4.0.0³,⁸]pentadeca-1(11),3(8),4,6,12,14-hexaene-15-carboxylic acid
5,14-dihydroxy-7,12-dimethyl-6-(3-methylbut-2-en-1-yl)-10-oxo-2,9-dioxatricyclo[9.4.0.0³,⁸]pentadeca-1(11),3(8),4,6,12,14-hexaene-15-carboxylic acid = 14-[(6-carboxy-3,4,5-trihydroxyoxan-2-yl)oxy]-5-hydroxy-7,12-dimethyl-6-(3-methylbut-2-en-1-yl)-10-oxo-2,9-dioxatricyclo[9.4.0.0³,⁸]pentadeca-1(11),3(8),4,6,12,14-hexaene-15-carboxylic acid
5,14-dihydroxy-7,12-dimethyl-6-(3-methylbut-2-en-1-yl)-10-oxo-2,9-dioxatricyclo[9.4.0.0³,⁸]pentadeca-1(11),3(8),4,6,12,14-hexaene-15-carboxylic acid = 6-[5,14-dihydroxy-7,12-dimethyl-6-(3-methylbut-2-en-1-yl)-10-oxo-2,9-dioxatricyclo[9.4.0.0³,⁸]pentadeca-1(11),3(8),4,6,12,14-hexaene-15-carbonyloxy]-3,4,5-trihydroxyoxane-2-carboxylic acid
5,13,14-trihydroxy-7,12-dimethyl-6-(3-methylbut-2-en-1-yl)-10-oxo-2,9-dioxatricyclo[9.4.0.0³,⁸]pentadeca-1(15),3(8),4,6,11,13-hexaene-15-carbaldehyde = 6-{[15-formyl-5,14-dihydroxy-7,12-dimethyl-6-(3-methylbut-2-en-1-yl)-10-oxo-2,9-dioxatricyclo[9.4.0.0³,⁸]pentadeca-1(15),3(8),4,6,11,13-hexaen-13-yl]oxy}-3,4,5-trihydroxyoxane-2-carboxylic acid